PTCH2+GAS1
Organism: Homo sapiens

Ligands in cell-cell communication lists:
SHH (Sonic hedgehog protein): listed by CellPhoneDB v5; Signaling by Sonic hedgehog; ligand-receptor; PMID 25448692